7,8-dihydroneopterin 2',3'-cyclic phosphate (cpd22831) in ModelSEED biochemistry

formula C9H11N5O6P, charge -1, mass 317.0; SMILES N=c1[nH]c2c(c(=O)[nH]1)N=C([C@H](O)[C@H]1COP(=O)([O-])O1)CN2; InChIKey QXDMVWOCXHMTPE-XINAWCOVSA-M

Synonyms: (4R)-4-[(S)-(2-amino-4-oxo-3,4,7,8-tetrahydropteridin-6-yl)(hydroxy)methyl]-1,3,2-dioxaphospholan-2-olate 2-oxide; (4R)-4-[(S)-(2-amino-4-oxo-3,4,7,8-tetrahydropteridin-6-yl)(hydroxy)methyl]-2-oxo-1,3,2lambda(5)-dioxaphospholan-2-olate; 7,8-dihydro-D-neopterin 2',3'-cyclic phosphate

KEGG C20567; MetaCyc CPD-10812; ChEBI 58854

Formed in:
- H2O + GTP => PPi + Formate + H+ + 7,8-dihydroneopterin 2',3'-cyclic phosphate (rxn20834, EC 3.5.4.39)
Consumed in:
- H2O + 7,8-dihydroneopterin 2',3'-cyclic phosphate => H+ + Dihydroneopterin phosphate (rxn22815, EC 3.1.4.56)
- H2O + 7,8-dihydroneopterin 2',3'-cyclic phosphate => H+ + 7,8-dihydro-D-neopterin 2'-phosphate (rxn22816)